Organism: Haloarcula marismortui (strain ATCC 43049 / DSM 3752 / JCM 8966 / VKM B-1809) (Halobacterium marismortui)

Member: Probable L-aspartate decarboxylase, gene mfnA (rrnAC1798), UniProt Q5V1B4, EC 4.1.1.11
  L-aspartate + H(+) = beta-alanine + CO2 [RHEA:19497]
  Cofactors: pyridoxal 5'-phosphate
  Evidence for the pathway: by sequence model
Member: 3-methyl-2-oxobutanoate hydroxymethyltransferase, gene panB (rrnAC0878), UniProt Q5V3P6, EC 2.1.2.11
  (6R)-5,10-methylene-5,6,7,8-tetrahydrofolate + 3-methyl-2-oxobutanoate + H2O = 2-dehydropantoate + (6S)-5,6,7,8-tetrahydrofolate [RHEA:11824]
  Cofactors: Mg(2+)
  Location: Cytoplasm
  Evidence for the pathway: by sequence model
Member: GTP-dependent dephospho-CoA kinase, gene rrnAC2831, UniProt Q5UYR8, EC 2.7.1.237
  3'-dephospho-CoA + GTP = GDP + CoA + H(+) [RHEA:61156]
  Evidence for the pathway: by sequence model

Pathway: coenzyme A biosynthesis (cofactor biosynthesis) in Haloarcula marismortui (strain ATCC 43049 / DSM 3752 / JCM 8966 / VKM B-1809) (Halobacterium marismortui).
